ZNF746 (Homo sapiens): relations recorded in Comparative Toxicogenomics Database

ZNF746 is affected by 2-methylcholine [PMID 21179406]; Lactic Acid [PMID 30851411]; Silver [PMID 26014281]; Zinc deficiency [PMID 18593933]; aflatoxin B1 [PMID 30157460]; azathioprine [PMID 22623647]; benzo[a]pyrene [PMID 20106945, 21632981, 22316170, 26238291]; bisphenol A [PMID 25181051, 30903817]; copper(II) sulfate [PMID 19549813]; cyclosporin A [PMID 20106945, 25562108]; dicrotophos [PMID 28302478]; doxorubicin [PMID 29803840]; ethyl methanesulfonate [PMID 23649840]; formaldehyde [PMID 20655997, 23649840]; methyl methanesulfonate [PMID 23649840]; ozone [PMID 35430440]; paracetamol [PMID 21420995]; pinostrobin [PMID 37777166]; sulforaphane [PMID 31838189]; urethane [PMID 28818685]; valproic acid [PMID 25979313, 29154799].